Anaplastic Large Cell Lymphoma: Molecular Pathogenesis and Treatment
Anaplastic Large Cell Lymphoma: Molecular Pathogenesis and Treatment. Xin-Rui Zhang, et al. Cancers (Basel). 2022 Apr;14(7):1650. PMC8997054, F8

The development of immune-responsive T cells to BIA-ALCL is hypothesized. In short, macrophages will pick up bacteria (A). Interleukin (IL)-1 is created by the activation of cell-wall elements (B) and then produces IL-8 through stimulation of neutrophil and IL-12 (C), which promotes Th1 mutation. In addition, macrophages also cause IL-6 (D), which leads to Th17 cell mutation, and IL-6 also is activated through activation of the JAK/STAT signaling pathway (E). Reproduced with permission from [].

Automatic matches of the figure's words to Homo sapiens gene names (unchecked): IL1B, IL12A, IL12B, IL6, NELFCD, CXCL8, IL2, IL17A, SOAT1, STAT1, STAT2, STAT3, STAT4, STAT6, STAT5A, STAT5B, JAK1, JAK2, JAK3, TYK2
